Reaction catalysed:
- a monoamide of a dicarboxylate + H2O = a dicarboxylate + NH4(+)
Rhea reactions: a monoamide of a dicarboxylate + H2O = a dicarboxylate + NH4(+) (RHEA:11716); 2-oxoglutaramate + H2O = 2-oxoglutarate + NH4(+) (RHEA:32963); 2-oxosuccinamate + H2O = oxaloacetate + NH4(+) (RHEA:59412)

Swiss-Prot proteins (15 in 14 organisms):
- Arabidopsis thaliana (Mouse-ear cress): NLP3 (Q8RUF8)
- Bos taurus (Bovine): NIT2 (Q2T9R6)
- Danio rerio (Zebrafish) (Brachydanio rerio): nit2 (Q4VBV9)
- Escherichia coli (strain B / BL21-DE3): yafV (A0A140NDS5)
- Escherichia coli (strain K12): yafV (Q47679)
- Homo sapiens (Human): NIT2 (Q9NQR4)
- Mus musculus (Mouse): Nit2 (Q9JHW2)
- Pongo abelii (Sumatran orangutan) (Pongo pygmaeus abelii): NIT2 (Q5R4L6)
- Rattus norvegicus (Rat): Nit2 (Q497B0)
- Saccharomyces cerevisiae (strain ATCC 204508 / S288c) (Baker's yeast): NIT3 (P49954)
- Staphylococcus aureus (strain 04-02981): yafV (P0DP65)
- Xenopus laevis (African clawed frog): nit2a (Q6IR61), nit2b (Q6INI7)
- Xenopus tropicalis (Western clawed frog) (Silurana tropicalis): nit2 (Q28IE5)
- Yersinia enterocolitica: yafV (P0DP67)

This is EC 3.5.1.3, omega-amidase.
Class: Hydrolases (EC 3.-.-.-) > Acting on carbon-nitrogen bonds, other than peptide bonds (EC 3.5.-.-) > In linear amides (EC 3.5.1.-)
Comments:
- Acts on glutaramate, succinamate and their 2-oxo derivatives.
